High-throughput cluster 303
Organism: Saccharomyces cerevisiae S288C
Source: YHTP2008, clusters from affinity purification and mass spectrometry

Subunits:
HSE1
VPS27

Related known complex: Hse1p-Vps27p complex